protein phosphatase PTC2/3
KEGG ortholog K14803
Symbol: PTC2_3
EC: 3.1.3.16

[Functional classification]
KEGG Orthology (KO) > Brite Hierarchies > Protein families: metabolism > Protein phosphatases and associated proteins
KEGG Orthology (KO) > Brite Hierarchies > Protein families: genetic information processing > Ribosome biogenesis
Enzymes > 3. Hydrolases > 3.1  Acting on ester bonds > 3.1.3  Phosphoric-monoester hydrolases > 3.1.3.16  protein-serine/threonine phosphatase
Protein phosphatases and associated proteins > Protein serine/threonine phosphatases > Mg2+- or Mn2+- dependent protein phosphatases (PPMs) > PPM1 phosphatases (PP2C)
Ribosome biogenesis > Eukaryotic type > Pre-40S particles > Other pre-40S particles

[Genes in model organisms]
Drosophila melanogaster (fruit fly): Ppm1, CG17746
Caenorhabditis elegans (nematode): ppm-2
Saccharomyces cerevisiae (budding yeast): PTC3, PTC2
Arabidopsis thaliana (thale cress): AT1G48040, DBP1, PP2CG1, AT2G34740, AT3G17250, AT3G51470, AT3G62260
Schizosaccharomyces pombe (fission yeast): ptc2, ptc3

[Cross-references]
COG: COG0631
GO: 0004722

[References]
Cheng A et al. Dephosphorylation of cyclin-dependent kinases by type 2C protein phosphatases. Genes Dev 13:2946-57 (1999) doi:10.1101/gad.13.22.2946
